# neopinone Delta8-Delta7-isomerase
KEGG reaction R05125

[Equation]
Codeinone <=> Neopinone

[Compounds]
  Codeinone (C06171, C18H19NO3)
  Neopinone (C06172, C18H19NO3)

[Substrate-product pairs]
  Codeinone / Neopinone (RC01272)

[Pathways]
  Isoquinoline alkaloid biosynthesis (map00950)
  Metabolic pathways (map01100)
  Biosynthesis of secondary metabolites (map01110)

[Enzymes]
  neopinone isomerase (EC 5.3.3.24)

[Orthologs]
  neopinone isomerase (NISO, K01828)

[Cross-references]
  RHEA: 75130
